Reaction: 4 4-Hydroxylamino-2,6-dinitrotoluene + Oxygen <=> 2 2,2',6,6'-Tetranitro-4,4'-azoxytoluene + 4 H2O
KEGG reaction R08020

## Equation
4 4-Hydroxylamino-2,6-dinitrotoluene + Oxygen <=> 2 2,2',6,6'-Tetranitro-4,4'-azoxytoluene + 4 H2O

## Compounds
H2O (C00001, H2O)
Oxygen (C00007, O2)
4-Hydroxylamino-2,6-dinitrotoluene (C16392, C7H7N3O5)
2,2',6,6'-Tetranitro-4,4'-azoxytoluene (C16413)

## Substrate-product pairs
4-Hydroxylamino-2,6-dinitrotoluene / 2,2',6,6'-Tetranitro-4,4'-azoxytoluene (RC02110)
4-Hydroxylamino-2,6-dinitrotoluene / 2,2',6,6'-Tetranitro-4,4'-azoxytoluene (RC02111)

## Pathways
Nitrotoluene degradation (map00633)

## Comment
spontaneous
